NLRP6: pathway-derived functional interactions
Reactome functional interaction network. Organism: Homo sapiens.

- NLRP6 is acted on by [expression control] SPI1.